Reaction: spermidine (MNXM124) + CO2 (MNXM13) = Carboxyspermidine (MNXM741441)
Not balanced or not checked.

The same reaction in each source database:
- BiGG: CO2 CO2 + Spermidine = H+ + Carboxyspermidine

Names: Carboxynorspermidine decarboxylase; carboxynorspermidine decarboxylase
EC numbers: 4.1.1; 4.1.1.96 (carboxynorspermidine decarboxylase)
Source identifiers: BiGG CSPMDDC
MetaNetX MNXR153278
